DDR-induced immunogenic modulation
Elucidating DNA Damage-Dependent Immune System Activation. Elisavet Deligianni, et al. Int J Mol Sci. 2025 Jun;26(12). PMC12192923, F4

DDR-induced immunogenic modulation. DNA-damaging agents induce a variety of DNA lesions, and if repair is unsuccessful, they may increase the tumor mutational burden (TMB). An elevated TMB promotes the generation of neoantigens, which are presented on MHC class I molecules to T-cell receptors (TCR), enhancing T-cell recognition. DNA damage also results in cytosolic DNA accumulation, triggering STING pathway activation and the release of damage-associated molecular patterns (DAMPs), thereby promoting immunogenic cell death (ICD). Concurrently, cancer cells may upregulate PD-L1 expression to evade immune responses through a PD-1/PD-L1 interaction. Immune checkpoint inhibitors (ICIs) block this pathway, restoring T-cell function and reinforcing their antitumor activity. This illustration highlights how DDR-targeting therapies can synergize with ICIs to potentiate cancer immunotherapy. Figure produced using “BioRender.com (accessed on 23 May 2025)”

Text mining of the figure suggests these Homo sapiens genes: STING1, GNPTAB, DDR1, DDR2, SSB, CD274, TRBV20OR9-2, TRA, TRB, TRD, TRG, PDCD1, RPL17, SNCA, SPATA2
